1-(1-methanesulfonylpiperidin-4-yl)-3-(4-trifluoromethoxyphenyl)urea
Rattus norvegicus, Comparative Toxicogenomics Database, MeSH C561619

1-(1-methanesulfonylpiperidin-4-yl)-3-(4-trifluoromethoxyphenyl)urea results in increased expression of mRNA:
- Cyp2e1 (PMID 21383588)

1-(1-methanesulfonylpiperidin-4-yl)-3-(4-trifluoromethoxyphenyl)urea results in decreased activity of protein:
- Ephx2 (PMID 21383588)

Interactions in context:
- 1-(1-methanesulfonylpiperidin-4-yl)-3-(4-trifluoromethoxyphenyl)urea inhibits the reaction [Benzo(a)pyrene results in increased expression of CYP1A1 mRNA] (PMID 21383588)
- 1-(1-methanesulfonylpiperidin-4-yl)-3-(4-trifluoromethoxyphenyl)urea inhibits the reaction [Benzo(a)pyrene results in increased expression of CYP1A1 protein] (PMID 21383588)
- 1-(1-methanesulfonylpiperidin-4-yl)-3-(4-trifluoromethoxyphenyl)urea inhibits the reaction [Benzo(a)pyrene results in increased expression of CYP1B1 mRNA] (PMID 21383588)
- 1-(1-methanesulfonylpiperidin-4-yl)-3-(4-trifluoromethoxyphenyl)urea inhibits the reaction [Benzo(a)pyrene results in increased expression of CYP1B1 protein] (PMID 21383588)
- 1-(1-methanesulfonylpiperidin-4-yl)-3-(4-trifluoromethoxyphenyl)urea inhibits the reaction [Benzo(a)pyrene results in increased expression of CYP4F4 mRNA] (PMID 21383588)
- 1-(1-methanesulfonylpiperidin-4-yl)-3-(4-trifluoromethoxyphenyl)urea inhibits the reaction [Benzo(a)pyrene results in increased expression of CYP4F5 mRNA] (PMID 21383588)
- 1-(1-methanesulfonylpiperidin-4-yl)-3-(4-trifluoromethoxyphenyl)urea inhibits the reaction [Benzo(a)pyrene results in increased activity of EPHX2 protein] (PMID 21383588)
- 1-(1-methanesulfonylpiperidin-4-yl)-3-(4-trifluoromethoxyphenyl)urea inhibits the reaction [Benzo(a)pyrene results in increased expression of HMOX1 mRNA] (PMID 21383588)
- 1-(1-methanesulfonylpiperidin-4-yl)-3-(4-trifluoromethoxyphenyl)urea inhibits the reaction [Benzo(a)pyrene results in increased expression of NPPA mRNA] (PMID 21383588)
- 1-(1-methanesulfonylpiperidin-4-yl)-3-(4-trifluoromethoxyphenyl)urea inhibits the reaction [Benzo(a)pyrene results in increased expression of NPPB mRNA] (PMID 21383588)
